2-(2-fluorobenzamido)benzoate ethyl ester
Rattus norvegicus, Comparative Toxicogenomics Database, MeSH C560790

2-(2-fluorobenzamido)benzoate ethyl ester affects the expression of protein:
- Mpo (PMID 21457779)
